Organism: Shewanella frigidimarina (strain NCIMB 400)

Sub-pathway: L-valine from pyruvate
Step 3 of 4: Dihydroxy-acid dehydratase, gene ilvD (Sfri_0424), UniProt Q088M9, EC 4.2.1.9
  (2R)-2,3-dihydroxy-3-methylbutanoate => 3-methyl-2-oxobutanoate + H2O [RHEA:24809]
  (2R,3R)-2,3-dihydroxy-3-methylpentanoate => (S)-3-methyl-2-oxopentanoate + H2O [RHEA:27694]
  Cofactors: [2Fe-2S] cluster, Mg(2+)
  Evidence for the pathway: by sequence model

Pathway: L-valine biosynthesis (amino-acid biosynthesis) in Shewanella frigidimarina (strain NCIMB 400).
